# SPDEF
Type: protein
Organism: Homo sapiens
Identifier: O95238
Protein name: SAM pointed domain-containing Ets transcription factor

Targets:
1. SPDEF represses the expression of MMP13 by transcriptional regulation (indirect). PMID 22761428
2. SPDEF represses the expression of MMP9 by transcriptional regulation (indirect). PMID 22761428